ArgR regulon
Clostridium butyricum 5521, RegPrecise 3

Biological process: Arginine biosynthesis
Effector: Arginine
Regulator family: ArgR
Regulator locus tag: CBY_0608
Regulog: ArgR - Clostridia-1
Regulator type: Transcription factor
Regulation mode: repressor
Size: 5 genes in 3 operons
Method: comparative genomics reconstruction; positions are relative to the first gene's start codon

Regulated operons:
- artP. Sites: TTTAATATTTATTTAT at -110 (score 4.7); TTGAATAATTATAAAA at -76 (score 5.4); ATGTATAATTATACTA at -56 (score 5.2). Genes: artP (CBY_1781): Arginine ABC transporter, substrate-binding protein.
- argG-argH-argC. Site: ATGTATAATTATAAAA at -87 (score 5.6). Genes: argG (CBY_1679): Argininosuccinate synthase (EC 6.3.4.5); argH (CBY_1678): Argininosuccinate lyase (EC 4.3.2.1); argC (CBY_1677): N-acetyl-gamma-glutamyl-phosphate reductase (EC 1.2.1.38).
- argT. Sites: TTGTATATTTATAAAG at -31 (score 5.1); ATGAATAATAATTCAA at 0 (score 5.1). Genes: argT (CBY_2294): Predicted arginine uptake transporter.
